A compound

Properties
- Formula: C28H23NO12
- Exact mass: 565.1220
- Mol weight: 565.48

Classification
- Lipids > PK  Polyketides > PK13 Aromatic polyketides > PK1312 Other aromatic polyketides

The compound described above: 11-O-Demethyl-7-methoxypradimicinone II
KEGG compound C06779

Cross-references
- PubChem: 8999
- ChEBI: 719
- NIKKAJI: J534.406I
